ModelSEED biochemistry: compounds

Loperamide (cpd04357): formula C29H34ClN2O2, charge 1, mass 476.0; SMILES CN(C)C(=O)C(CC[NH+]1CCC(O)(c2ccc(Cl)cc2)CC1)(c1ccccc1)c1ccccc1; InChIKey RDOIQAHITMMDAJ-UHFFFAOYSA-O; KEGG C07080
cis-Acetylacrylate (cpd04366): formula C5H5O3, charge -1, mass 113.0; SMILES CC(=O)/C=C\C(=O)[O-]; InChIKey XGTKSWVCNVUVHG-IHWYPQMZSA-M; KEGG C07091; reaction: H2O + Protoanemonin <=> H+ + cis-Acetylacrylate (rxn03800)
Loxapine (cpd04379): formula C18H19ClN3O, charge 1, mass 327.0; SMILES C[NH+]1CCN(C2=Nc3ccccc3Oc3ccc(Cl)cc32)CC1; InChIKey XJGVXQDUIWGIRW-UHFFFAOYSA-O; KEGG C07104
Mafenide (cpd04380): formula C7H11N2O2S, charge 1, mass 187.0; SMILES NS(=O)(=O)c1ccc(C[NH3+])cc1; InChIKey TYMRLRRVMHJFTF-UHFFFAOYSA-O; KEGG C07106
Maprotiline (cpd04381): formula C20H24N, charge 1, mass 278.0; SMILES C[NH2+]CCCC12CCC(c3ccccc31)c1ccccc12; InChIKey QSLMDECMDJKHMQ-UHFFFAOYSA-O; KEGG C07107
Chlormethine (cpd04387): formula C5H11Cl2N, charge 0, mass 155.0; SMILES CN(CCCl)CCCl; InChIKey HAWPXGHAZFHHAD-UHFFFAOYSA-N; synonyms Mechlorethamine; Nitrogen mustard; mechlorethamine; nitrogen mustard; KEGG C07115; MetaCyc CPD-23531
Meclozine (cpd04388): formula C25H28ClN2, charge 1, mass 390.0; SMILES Cc1cccc(C[NH+]2CCN(C(c3ccccc3)c3ccc(Cl)cc3)CC2)c1; InChIKey OCJYIGYOJCODJL-UHFFFAOYSA-O; synonyms Meclizine; KEGG C07116
Meclofenamate (cpd04389): formula C14H10Cl2NO2, charge -1, mass 294.0; SMILES Cc1ccc(Cl)c(Nc2ccccc2C(=O)[O-])c1Cl; InChIKey SBDNJUWAMKYJOX-UHFFFAOYSA-M; synonyms 2-[(2,6-dichloro-3-methylphenyl)amino]benzoic acid; CI-583; INF 4668; Meclofenamic acid; N-(2,6-dichloro-3-methylphenyl)anthranilic acid; N-(2,6-dichloro-m-tolyl)anthranilic acid; N-(3-methyl-2,6-dichlorophenyl)anthranilic acid; acide meclofenamique; KEGG C07117; MetaCyc CPD-25177
Medroxyprogesterone (cpd04391): formula C22H32O3, charge 0, mass 344.0; SMILES CC(=O)[C@@]1(O)CC[C@H]2[C@@H]3C[C@H](C)C4=CC(=O)CC[C@]4(C)[C@H]3CC[C@@]21C; InChIKey FRQMUZJSZHZSGN-HBNHAYAOSA-N; KEGG C07119
Megestrol (cpd04392): formula C22H30O3, charge 0, mass 342.0; SMILES CC(=O)[C@@]1(O)CC[C@H]2[C@@H]3C=C(C)C4=CC(=O)CC[C@]4(C)[C@H]3CC[C@@]21C; InChIKey VXIMPSPISRVBPZ-NWUMPJBXSA-N; KEGG C07120
Tamsulosin (cpd04394): formula C20H29N2O5S, charge 1, mass 409.0; SMILES CCOc1ccccc1OCC[NH2+][C@H](C)Cc1ccc(OC)c(S(N)(=O)=O)c1; InChIKey DRHKJLXJIQTDTD-OAHLLOKOSA-O; KEGG C07124
Terazosin (cpd04396): formula C19H26N5O4, charge 1, mass 388.0; SMILES COc1cc2nc(N3CCN(C(=O)C4CCCO4)CC3)[nH+]c(N)c2cc1OC; InChIKey VCKUSRYTPJJLNI-UHFFFAOYSA-O; synonyms Terazosine; KEGG C07127
Pethidine (cpd04397): formula C15H22NO2, charge 1, mass 247.0; SMILES CCOC(=O)C1(c2ccccc2)CC[NH+](C)CC1; InChIKey XADCESSVHJOZHK-UHFFFAOYSA-O; synonyms Meperidine; KEGG C07128
Terbutaline (cpd04398): formula C12H20NO3, charge 1, mass 226.0; SMILES CC(C)(C)[NH2+]CC(O)c1cc(O)cc(O)c1; InChIKey XWTYSIMOBUGWOL-UHFFFAOYSA-O; KEGG C07129
Thiethylperazine (cpd04400): formula C22H30N3S2, charge 1, mass 399.0; SMILES CCSc1ccc2c(c1)N(CCC[NH+]1CCN(C)CC1)c1ccccc1S2; InChIKey XCTYLCDETUVOIP-UHFFFAOYSA-O; synonyms Ethylthioperazine; KEGG C07132
Ticarcillin (cpd04401): formula C15H14N2O6S2, charge -2, mass 382.0; SMILES CC1(C)S[C@@H]2[C@H](NC(=O)[C@H](C(=O)[O-])c3ccsc3)C(=O)N2[C@H]1C(=O)[O-]; InChIKey OHKOGUYZJXTSFX-KZFFXBSXSA-L; KEGG C07139
Ticlopidine (cpd04402): formula C14H15ClNS, charge 1, mass 263.0; SMILES Clc1ccccc1C[NH+]1CCc2sccc2C1; InChIKey PHWBOXQYWZNQIN-UHFFFAOYSA-O; KEGG C07140
Timolol (cpd04403): formula C13H25N4O3S, charge 1, mass 317.0; SMILES CC(C)(C)[NH2+]C[C@H](O)COc1nsnc1N1CCOCC1; InChIKey BLJRIMJGRPQVNF-JTQLQIEISA-O; synonyms (2S)-1-(tert-butylamino)-3-[(4-morpholin-4-yl-1,2,5-thiadiazol-3-yl)oxy]propan-2-o; (S)-timolol; KEGG C07141; MetaCyc CPD-21379
Tocainide (cpd04404): formula C11H17N2O, charge 1, mass 193.0; SMILES Cc1cccc(C)c1NC(=O)C(C)[NH3+]; InChIKey BUJAGSGYPOAWEI-UHFFFAOYSA-O; KEGG C07142
Mesoridazine (cpd04405): formula C21H27N2OS2, charge 1, mass 386.0; SMILES C[NH+]1CCCCC1CCN1c2ccccc2Sc2ccc(S(C)=O)cc21; InChIKey SLVMESMUVMCQIY-UHFFFAOYSA-O; synonyms Serentil; KEGG C07143; MetaCyc CPD-20534
Orciprenaline (cpd04406): formula C11H18NO3, charge 1, mass 212.0; SMILES CC(C)[NH2+]CC(O)c1cc(O)cc(O)c1; InChIKey LMOINURANNBYCM-UHFFFAOYSA-O; synonyms Metaproterenol; KEGG C07144
Metaraminol (cpd04407): formula C9H14NO2, charge 1, mass 168.0; SMILES C[C@H]([NH3+])[C@H](O)c1cccc(O)c1; InChIKey WXFIGDLSSYIKKV-RCOVLWMOSA-O; KEGG C07146
Tolazoline (cpd04408): formula C10H13N2, charge 1, mass 161.0; SMILES c1ccc(CC2=[NH+]CCN2)cc1; InChIKey JIVZKJJQOZQXQB-UHFFFAOYSA-O; synonyms 4,5-Dihydro-2-(phenylmethyl)-1H-imidazole; KEGG C07147
Tolbutamide (cpd04409): formula C12H17N2O3S, charge -1, mass 269.0; SMILES CCCCNC(=O)[N-]S(=O)(=O)c1ccc(C)cc1; InChIKey JLRGJRBPOGGCBT-UHFFFAOYSA-M; synonyms 1-p-toluenesulfonyl-3-butylurea; 1-butyl-3-(p-methylphenylsulfonyl)urea; 1-butyl-3-(p-tolylsulfonyl)urea; 1-butyl-3-tosylurea; 3-(p-tolyl-4-sulfonyl)-1-butylurea; N-(4-methylbenzenesulfonyl)-N'-butylurea; N-(4-methylphenylsulfonyl)-N'-butylurea; N-(p-methylbenzenesulfonyl)-N'-butylurea; KEGG C07148; MetaCyc CPD-20634; BiGG tolbutamide
Tolmetin (cpd04410): formula C15H14NO3, charge -1, mass 256.0; SMILES Cc1ccc(C(=O)c2ccc(CC(=O)[O-])n2C)cc1; InChIKey UPSPUYADGBWSHF-UHFFFAOYSA-M; synonyms 1-Methyl-5-(4-methylbenzoyl)-pyrrole-2-acetic acid; 1-Methyl-5-p-toluoylpyrrole-2-acetic acid; 5-(p-Toluoyl)-1-methylpyrrole-2-acetic acid; [1-methyl-5-(4-methylbenzoyl)-1H-pyrrol-2-yl]acetic acid; tolmetina; tolmetine; tolmetino; tolmetinum; KEGG C07149; MetaCyc CPD-25147
Metformin (cpd04411): formula C4H13N5, charge 2, mass 131.0; SMILES CN(C)C(N)=[NH+]C(N)=[NH2+]; InChIKey XZWYZXLIPXDOLR-UHFFFAOYSA-P; KEGG C07151
Tramadol (cpd04412): formula C16H26NO2, charge 1, mass 264.0; SMILES COc1cccc([C@@]2(O)CCCC[C@@H]2C[NH+](C)C)c1; InChIKey TVYLLZQTGLZFBW-ZBFHGGJFSA-O; KEGG C07153
Tranylcypromine (cpd04413): formula C9H12N, charge 1, mass 134.0; SMILES [NH3+][C@@H]1CC1c1ccccc1; InChIKey AELCINSCMGFISI-YGPZHTELSA-O; KEGG C07155
Trazodone (cpd04414): formula C19H23ClN5O, charge 1, mass 371.0; SMILES O=c1n(CCC[NH+]2CCN(c3cccc(Cl)c3)CC2)nc2ccccn12; InChIKey PHLBKPHSAVXXEF-UHFFFAOYSA-O; KEGG C07156
Methamphetamine (cpd04418): formula C10H16N, charge 1, mass 150.0; SMILES C[NH2+][C@@H](C)Cc1ccccc1; InChIKey MYWUZJCMWCOHBA-VIFPVBQESA-O; synonyms (2S)-N-methyl-1-phenylpropan-2-amine; D-N-methylamphetamine; D-deoxyephedrine; KEGG C07164; MetaCyc CPD-20960; reaction: NADPH + O2 + Methamphetamine => H2O + NADP + N-methyl-N-[(2S)-1-phenylpropan-2-yl]hydroxylamine (rxn46958)
Triclofos (cpd04419): formula C2H2Cl3O4P, charge -2, mass 227.0; SMILES O=P([O-])([O-])OCC(Cl)(Cl)Cl; InChIKey YYQRGCZGSFRBAM-UHFFFAOYSA-L; KEGG C07165
Trientine (cpd04420): formula C6H20N4, charge 2, mass 148.0; SMILES [NH3+]CCNCCNCC[NH3+]; InChIKey VILCJCGEZXAXTO-UHFFFAOYSA-P; synonyms Triethylenetetramine; KEGG C07166
Trifluoperazine (cpd04421): formula C21H25F3N3S, charge 1, mass 407.0; SMILES CN1CC[NH+](CCCN2c3ccccc3Sc3ccc(C(F)(F)F)cc32)CC1; InChIKey ZEWQUBUPAILYHI-UHFFFAOYSA-O; synonyms 10-[3-(4-methylpiperazin-1-yl)propyl]-2-(trifluoromethyl)phenothiazine; TFP; KEGG C07168; MetaCyc CPD-4506, CPD-7051
Trihexyphenidyl (cpd04422): formula C20H32NO, charge 1, mass 301.0; SMILES OC(CC[NH+]1CCCCC1)(c1ccccc1)C1CCCCC1; InChIKey HWHLPVGTWGOCJO-UHFFFAOYSA-O; KEGG C07171
Alimemazine (cpd04423): formula C18H23N2S, charge 1, mass 299.0; SMILES CC(CN1c2ccccc2Sc2ccccc21)C[NH+](C)C; InChIKey ZZHLYYDVIOPZBE-UHFFFAOYSA-O; synonyms Methylpromazine; Trimeprazine; KEGG C07172
Trimethaphan (cpd04424): formula C22H25N2OS, charge 1, mass 365.0; SMILES O=C1N(Cc2ccccc2)C2C[S+]3CCCC3C2N1Cc1ccccc1; InChIKey CHQOEHPMXSHGCL-UHFFFAOYSA-N; KEGG C07174
Methdilazine (cpd04425): formula C18H21N2S, charge 1, mass 296.0; SMILES C[NH+]1CCC(CN2c3ccccc3Sc3ccccc32)C1; InChIKey HTMIBDQKFHUPSX-UHFFFAOYSA-O; KEGG C07175
Trimethobenzamide (cpd04427): formula C21H29N2O5, charge 1, mass 389.0; SMILES COc1cc(C(=O)NCc2ccc(OCC[NH+](C)C)cc2)cc(OC)c1OC; InChIKey FEZBIKUBAYAZIU-UHFFFAOYSA-O; KEGG C07178
Tripelennamine (cpd04428): formula C16H22N3, charge 1, mass 256.0; SMILES C[NH+](C)CCN(Cc1ccccc1)c1ccccn1; InChIKey UFLGIAIHIAPJJC-UHFFFAOYSA-O; KEGG C07180
Trometamol (cpd04429): formula C4H12NO3, charge 1, mass 122.0; SMILES [NH3+]C(CO)(CO)CO; InChIKey LENZDBCJOHFCAS-UHFFFAOYSA-O; synonyms 2-Amino-2-(hydroxymethyl)-1,3-propanediol; Tromethamine; tris; tris hydrochloride; tris(hydroxymethyl)amino methane; KEGG C07182; MetaCyc TRIS
BW 256U87 (cpd04430): formula C13H21ClN6O4, charge 0, mass 324.0; SMILES CC(C)[C@H]([NH3+])C(=O)OCCOCn1cnc2c(=O)[nH]c(N)nc21.[Cl-]; InChIKey ZCDDBUOENGJMLV-QRPNPIFTSA-N; synonyms Valacyclovir; Valacyclovir hydrochloride; KEGG C07184
Venlafaxine (cpd04431): formula C17H28NO2, charge 1, mass 278.0; SMILES COc1ccc(C(C[NH+](C)C)C2(O)CCCCC2)cc1; InChIKey PNVNVHUZROJLTJ-UHFFFAOYSA-O; KEGG C07187
Verapamil (cpd04432): formula C27H39N2O4, charge 1, mass 455.0; SMILES COc1ccc(CC[NH+](C)CCCC(C#N)(c2ccc(OC)c(OC)c2)C(C)C)cc1OC; InChIKey SGTNSNPWRIOYBX-UHFFFAOYSA-O; KEGG C07188
2-Hydroxyacetophenone (cpd04433): formula C8H8O2, charge 0, mass 136.0; SMILES O=C(CO)c1ccccc1; InChIKey ZWVHTXAYIKBMEE-UHFFFAOYSA-N; synonyms 2-hydroxy-1-phenylethanone; benzoylcarbinol; glycolophenone; omega-Hydroxyacetophenone; phenacyl alcohol; KEGG C07189; MetaCyc CPD-23593; reaction: O2 + 2 Acetophenone => 2 2-Hydroxyacetophenone (rxn03727)
Levomepromazine (cpd04434): formula C19H25N2OS, charge 1, mass 329.0; SMILES COc1ccc2c(c1)N(C[C@H](C)C[NH+](C)C)c1ccccc1S2; InChIKey VRQVVMDWGGWHTJ-CQSZACIVSA-O; synonyms Methotrimeprazine; KEGG C07192
Methyldopa (cpd04435): formula C10H13NO4, charge 0, mass 211.0; SMILES CC([NH3+])(Cc1ccc(O)c(O)c1)C(=O)[O-]; InChIKey CJCSPKMFHVPWAR-JTQLQIEISA-N; synonyms Methyldopa anhydrous; alpha-methyl-L-dopa; alpha-methyldopa; KEGG C07194; MetaCyc ALPHA-METHYLDOPA
Vidarabine (cpd04436): formula C10H13N5O4, charge 0, mass 267.0; SMILES Nc1ncnc2c1ncn2[C@@H]1O[C@H](CO)[C@@H](O)[C@@H]1O; InChIKey OIRDTQYFTABQOQ-UHTZMRCNSA-N; synonyms 2-(6-amino-purin-9-yl)-5-hydroxymethyl-tetrahydro-furan-3,4-diol; 9--D-arabinofuranosyl-9H-purin-6-amine; 9-beta-D-Arabino furanosyl adenine monohydrate; 9-beta-D-arabinofuranosyladenine; Spongoadenosine; adenine arabinoside; KEGG C07195; MetaCyc CPD-13918
Methylphenidate (cpd04437): formula C14H20NO2, charge 1, mass 233.0; SMILES COC(=O)C(c1ccccc1)C1CCCC[NH2+]1; InChIKey DUGOZIWVEXMGBE-UHFFFAOYSA-O; KEGG C07196
Methyltestosterone (cpd04438): formula C20H30O2, charge 0, mass 302.0; SMILES C[C@]12CCC(=O)C=C1CC[C@@H]1[C@@H]2CC[C@@]2(C)[C@H]1CC[C@]2(C)O; InChIKey GCKMFJBGXUYNAG-HLXURNFRSA-N; KEGG C07198
Methysergide (cpd04439): formula C21H27N3O2, charge 0, mass 353.0; SMILES CC[C@@H](CO)NC(=O)[C@@H]1C=C2c3cccc4c3c(cn4C)C[C@H]2N(C)C1; InChIKey KPJZHOPZRAFDTN-ZRGWGRIASA-N; KEGG C07199
Metoprolol (cpd04441): formula C15H26NO3, charge 1, mass 268.0; SMILES COCCc1ccc(OCC(O)C[NH2+]C(C)C)cc1; InChIKey IUBSYMUCCVWXPE-UHFFFAOYSA-O; KEGG C07202
Metyrapone (cpd04443): formula C14H14N2O, charge 0, mass 226.0; SMILES CC(C)(C(=O)c1cccnc1)c1cccnc1; InChIKey FJLBFSROUSIWMA-UHFFFAOYSA-N; synonyms 2-methyl-1,2-dipyridin-3-yl-propan-1-one; metopirone; KEGG C07205; MetaCyc CPD-7023
Zafirlukast (cpd04444): formula C31H32N3O6S, charge -1, mass 574.0; SMILES COc1cc(C(=O)[N-]S(=O)(=O)c2ccccc2C)ccc1Cc1cn(C)c2ccc(NC(=O)OC3CCCC3)cc12; InChIKey GOJSEVVBJXEYSR-UHFFFAOYSA-M; KEGG C07206
Zalcitabine (cpd04445): formula C9H13N3O3, charge 0, mass 211.0; SMILES Nc1ccn([C@H]2CC[C@@H](CO)O2)c(=O)n1; InChIKey WREGKURFCTUGRC-POYBYMJQSA-N; synonyms 2',3'-Dideoxycytidine; KEGG C07207
AZT (cpd04448): formula C10H13N5O4, charge 0, mass 268.0; SMILES Cc1cn([C@H]2C[C@H](N=[N+]=[N-])[C@@H](CO)O2)c(=O)[nH]c1=O; InChIKey HBOMLICNUCNMMY-XLPZGREQSA-N; synonyms 3'-Azido-3'-deoxythymidine; 3'-azido-3'-deoxythymidine; Azidothymidine; Zidovudine; azidothymidine; zidovudine; zidovudinum; KEGG C07210; MetaCyc CPD-15110